Pathway: selenocysteinyl-tRNA(Sec) biosynthesis
Organism: Thermococcus sibiricus (strain DSM 12597 / MM 739)

Class: Aminoacyl-tRNA biosynthesis

Sub-pathway: L-seryl-tRNA(Sec) from L-serine and tRNA(Sec)
Step 1 of 1: Serine--tRNA ligase, gene serS (TSIB_1397), UniProt C6A4A3, EC 6.1.1.11
  tRNA(Ser) + L-serine + ATP = L-seryl-tRNA(Ser) + AMP + diphosphate + H(+) [RHEA:12292]
  tRNA(Sec) + L-serine + ATP = L-seryl-tRNA(Sec) + AMP + diphosphate + H(+) [RHEA:42580]
  Location: Cytoplasm
  Evidence for the pathway: by sequence model
